MNXR145783: NIT n1p4

Reaction: H2 + 32 ADP + 2 NH4(+) + 8 Ferredoxin (oxidized) 2[4Fe-4S] + 32 phosphate = 32 ATP + N2 + 8 Ferredoxin (reduced) 2[4Fe-4S] + 32 H2O
Not balanced or not checked.
Compounds:
- H2 (MNXM1108018; chebi:18276), H2, charge 0, SMILES [H][H]
- ADP (MNXM40333; chebi:456216), C10H12N5O10P2, charge -3, SMILES NC1=NC=NC2=C1N=CN2[C@@H]1O[C@H](COP(=O)([O-])OP(=O)([O-])[O-])[C@@H](O)[C@H]1O
- NH4(+) (MNXM729302; chebi:28938), H4N, charge 1, SMILES [H][N+]([H])([H])[H]
- Ferredoxin (oxidized) 2[4Fe-4S] (MNXM96997; biggM:fdox)
- phosphate (MNXM9; chebi:43474), HO4P, charge -2, SMILES [H]OP(=O)([O-])[O-]
- ATP (MNXM3; chebi:30616), C10H12N5O13P3, charge -4, SMILES NC1=NC=NC2=C1N=CN2[C@@H]1O[C@H](COP(=O)([O-])OP(=O)([O-])OP(=O)([O-])[O-])[C@@H](O)[C@H]1O
- N2 (MNXM51036; chebi:17997), N2, charge 0, SMILES N#N
- Ferredoxin (reduced) 2[4Fe-4S] (MNXM96998; biggM:fdred)
- H2O (WATER; mnx:WATER), H2O, charge 0, SMILES [H]O[H]

The same reaction in each source database:
- BiGG NIT_n1p4 (NIT n1p4): 32 ADP C10H12N5O10P2 + 6 H+ + Hydrogen + 2 Ammonium + 32 Phosphate + 8 Ferredoxin (oxidized) 2[4Fe-4S] = 32 ATP C10H12N5O13P3 + 32 H2O H2O + 8 Ferredoxin (reduced) 2[4Fe-4S] + Nitrogen
- ModelSEED rxn10580 (nitrogenase; NIT_n1p4): 32 H2O + 32 ATP + N2 + 8 ferredoxin (reduced) 2[4Fe-4S] = 32 ADP + 32 Phosphate + 2 NH3 + 22 H+ + H2 + 8 ferredoxin (oxidized) 2[4Fe-4S]
